ABF4 regulon (part 2 of 2)
Arabidopsis thaliana, PlantRegMap

Regulator gene: AT3G19290, ABRE binding factor 4

- TAS3 (AT3G17185), ncRNA: ChIP-seq (seedling)
- AT3G17520, Late embryogenesis abundant protein (LEA) family protein: ChIP-seq (seedling)
- HYH (AT3G17609), HY5-homolog: ChIP-seq (seedling)
- ENA (AT3G17668), DnaJ/Hsp40 cysteine-rich domain superfamily protein: ChIP-seq (seedling)
- GAD5 (AT3G17760), glutamate decarboxylase 5: ChIP-seq (seedling)
- HON4 (AT3G18035), winged-helix DNA-binding transcription factor family protein: ChIP-seq (seedling)
- AT3G18210, 2-oxoglutarate (2OG) and Fe(II)-dependent oxygenase superfamily protein: ChIP-seq (seedling)
- AT3G18215, transmembrane protein, putative (Protein of unknown function, DUF599): ChIP-seq (seedling)
- AT3G18230, Octicosapeptide/Phox/Bem1p family protein: ChIP-seq (seedling)
- AT3G18360, VQ motif-containing protein: ChIP-seq (seedling)
- AT3G18362, ncRNA: ChIP-seq (seedling)
- AT3G19400, Cysteine proteinases superfamily protein: ChIP-seq (seedling)
- AT3G19595, Haloacid dehalogenase-like hydrolase (HAD) superfamily protein: ChIP-seq (seedling)
- AT3G19900, uncharacterized protein: ChIP-seq (seedling)
- CYP705A19 (AT3G20100), cytochrome P450, family 705, subfamily A, polypeptide 19: ChIP-seq (seedling)
- EHD1 (AT3G20290), EPS15 homology domain 1: ChIP-seq (seedling)
- AT3G20510, Transmembrane proteins 14C: ChIP-seq (seedling)
- NDR1 (AT3G20600), Late embryogenesis abundant (LEA) hydroxyproline-rich glycoprotein family: ChIP-seq (seedling)
- NF-YA9 (AT3G20910), nuclear factor Y, subunit A9: ChIP-seq (seedling)
- RBL (AT3G21060), Noc2p family: ChIP-seq (seedling)
- BBX32 (AT3G21150), B-box 32: ChIP-seq (seedling)
- MKK5 (AT3G21220), MAP kinase kinase 5: ChIP-seq (seedling)
- UBP7 (AT3G21280), ubiquitin carboxyl-terminal hydrolase: ChIP-seq (seedling)
- AT3G21600, Senescence/dehydration-associated protein-like protein: ChIP-seq (seedling)
- AT3G21620, ERD (early-responsive to dehydration stress) family protein: ChIP-seq (seedling)
- ICL (AT3G21720), isocitrate lyase: ChIP-seq (seedling)
- UGT71B8 (AT3G21800), UDP-glucosyl transferase 71B8: ChIP-seq (seedling)
- AT3G22570, Bifunctional inhibitor/lipid-transfer protein/seed storage 2S albumin superfamily protein: ChIP-seq (seedling)
- SOL1 (AT3G22760), Tesmin/TSO1-like CXC domain-containing protein: ChIP-seq (seedling)
- DMC1 (AT3G22880), DNA repair (Rad51) family protein: ChIP-seq (seedling)
- bHLH34 (AT3G23210), basic helix-loop-helix (bHLH) DNA-binding superfamily protein: ChIP-seq (seedling)
- AT3G23325, Splicing factor 3B subunit 5/RDS3 complex subunit 10: ChIP-seq (seedling)
- FAO3 (AT3G23410), fatty alcohol oxidase 3: ChIP-seq (seedling)
- Tic22-III (AT3G23710), Tic22-like family protein: ChIP-seq (seedling)
- AT3G23750, Leucine-rich repeat protein kinase family protein: ChIP-seq (seedling)
- AT3G24240, Leucine-rich repeat receptor-like protein kinase family protein: ChIP-seq (seedling)
- MAP1B (AT3G25740), methionine aminopeptidase 1C: ChIP-seq (seedling)
- AT3G26730, RING/U-box superfamily protein: ChIP-seq (seedling)
- AT3G26935, DHHC-type zinc finger family protein: ChIP-seq (seedling)
- UKL5 (AT3G27440), uridine kinase-like 5: ChIP-seq (seedling)
- LHCB2.3 (AT3G27690), photosystem II light harvesting complex protein 2.3: ChIP-seq (seedling)
- AT3G27809, uncharacterized protein: ChIP-seq (seedling)
- RPL12-C (AT3G27850), ribosomal protein L12-C: ChIP-seq (seedling)
- AT3G27884, ncRNA: ChIP-seq (seedling)
- SWEET4 (AT3G28007), Nodulin MtN3 family protein: ChIP-seq (seedling)
- CYP81D11 (AT3G28740), Cytochrome P450 superfamily protein: ChIP-seq (seedling)
- AT3G29305, uncharacterized protein: ChIP-seq (seedling)
- UGD2 (AT3G29360), UDP-glucose 6-dehydrogenase family protein: ChIP-seq (seedling)
- AT3G42150, uncharacterized protein: ChIP-seq (seedling)
- AAO2 (AT3G43600), aldehyde oxidase 2: ChIP-seq (seedling)
- AT3G44326, F-box family protein: ChIP-seq (seedling)
- FAMT (AT3G44860), farnesoic acid carboxyl-O-methyltransferase: ChIP-seq (seedling)
- AT3G45040, phosphatidate cytidylyltransferase family protein: ChIP-seq (seedling)
- AT3G45050, uncharacterized protein: ChIP-seq (seedling)
- NAXT1 (AT3G45650), nitrate excretion transporter1: ChIP-seq (seedling)
- HTB9 (AT3G45980), Histone superfamily protein: ChIP-seq (seedling)
- HTB11 (AT3G46030), Histone superfamily protein: ChIP-seq (seedling)
- AT3G46690, UDP-Glycosyltransferase superfamily protein: ChIP-seq (seedling)
- AT3G46700, UDP-Glycosyltransferase superfamily protein: ChIP-seq (seedling)
- AT3G47250, transmembrane protein, putative (DUF247): ChIP-seq (seedling)
- AT3G47965, uncharacterized protein: ChIP-seq (seedling)
- STY1 (AT3G51060), Lateral root primordium (LRP) protein-like protein: ChIP-seq (seedling)
- BZIP24 (AT3G51960), basic leucine zipper 24: ChIP-seq (seedling)
- AT3G52100, RING/FYVE/PHD-type zinc finger family protein: ChIP-seq (seedling)
- SEX4 (AT3G52180), dual specificity protein phosphatase (DsPTP1) family protein: ChIP-seq (seedling)
- VSR1 (AT3G52850), vacuolar sorting receptor homolog 1: ChIP-seq (seedling)
- AT3G53040, late embryogenesis abundant protein, putative / LEA protein: ChIP-seq (seedling)
- UGT73D1 (AT3G53150), UDP-glucosyl transferase 73D1: ChIP-seq (seedling)
- AT3G54510, Early-responsive to dehydration stress protein (ERD4): ChIP-seq (seedling)
- GR (AT3G54660), glutathione reductase: ChIP-seq (seedling)
- ZR3 (AT3G54826), Zim17-type zinc finger protein: ChIP-seq (seedling)
- SMZ (AT3G54990), Integrase-type DNA-binding superfamily protein: ChIP-seq (seedling)
- AT3G55640, Mitochondrial substrate carrier family protein: ChIP-seq (seedling)
- ROPGEF6 (AT3G55660), ROP (rho of plants) guanine nucleotide exchange factor 6: ChIP-seq (seedling)
- MYB109 (AT3G55730), myb domain protein 109: ChIP-seq (seedling)
- AT3G55780, Glycosyl hydrolase superfamily protein: ChIP-seq (seedling)
- AT3G55940, Phosphoinositide-specific phospholipase C family protein: ChIP-seq (seedling)
- AT3G56310, Melibiase family protein: ChIP-seq (seedling)
- PSRP5 (AT3G56910), plastid-specific 50S ribosomal protein 5: ChIP-seq (seedling)
- AT3G57010, Calcium-dependent phosphotriesterase superfamily protein: ChIP-seq (seedling)
- AT3G57320, threonine-tRNA ligase 2: ChIP-seq (seedling)
- AT3G57680, Peptidase S41 family protein: ChIP-seq (seedling)
- PDCB5 (AT3G58100), plasmodesmata callose-binding protein 5: ChIP-seq (seedling)
- BZIP61 (AT3G58120), Basic-leucine zipper (bZIP) transcription factor family protein: ChIP-seq (seedling)
- AT3G58180, ARM repeat superfamily protein: ChIP-seq (seedling)
- LBD29 (AT3G58190), lateral organ boundaries-domain 29: ChIP-seq (seedling)
- AT3G58450, Adenine nucleotide alpha hydrolases-like superfamily protein: ChIP-seq (seedling)
- AT3G58540, uncharacterized protein: ChIP-seq (seedling)
- AT3G58600, Adaptin ear-binding coat-associated protein 1 NECAP-1: ChIP-seq (seedling)
- GAUT15 (AT3G58790), galacturonosyltransferase 15: ChIP-seq (seedling)
- AT3G59120, Cysteine/Histidine-rich C1 domain family protein: ChIP-seq (seedling)
- AT3G59210, F-box/RNI-like superfamily protein: ChIP-seq (seedling)
- UTR6 (AT3G59360), UDP-galactose transporter 6: ChIP-seq (seedling)
- AT3G59870, uncharacterized protein: ChIP-seq (seedling)
- AT3G61300, C2 calcium/lipid-binding plant phosphoribosyltransferase family protein: ChIP-seq (seedling)
- AT3G61410, U-box kinase family protein: ChIP-seq (seedling)
- AT3G62160, HXXXD-type acyl-transferase family protein: ChIP-seq (seedling)
- AT3G62360, Carbohydrate-binding-like fold: ChIP-seq (seedling)
- AT3G62380, F-box/associated interaction domain protein: ChIP-seq (seedling)
- TBL6 (AT3G62390), TRICHOME BIREFRINGENCE-LIKE 6: ChIP-seq (seedling)
- AT3G62400, cytochrome C oxidase subunit: ChIP-seq (seedling)
- AT3G62470, Pentatricopeptide repeat (PPR) superfamily protein: ChIP-seq (seedling)
- RANGAP1 (AT3G63130), RAN GTPase activating protein 1: ChIP-seq (seedling)
- AT3G63510, FMN-linked oxidoreductases superfamily protein: ChIP-seq (seedling)
- BRCA2(IV) (AT4G00020), BREAST CANCER 2 like 2A: ChIP-seq (seedling)
- RLK4 (AT4G00340), receptor-like protein kinase 4: ChIP-seq (seedling)
- AT4G00520, Acyl-CoA thioesterase family protein: ChIP-seq (seedling)
- AT4G00840, DHHC-type zinc finger family protein: ChIP-seq (seedling)
- GIF3 (AT4G00850), GRF1-interacting factor 3: ChIP-seq (seedling)
- AT4G00895, ATPase, F1 complex, OSCP/delta subunit protein: ChIP-seq (seedling)
- AT4G01735, polyhomeotic-like protein: ChIP-seq (seedling)
- AT4G01740, Cysteine/Histidine-rich C1 domain family protein: ChIP-seq (seedling)
- AT4G01910, Cysteine/Histidine-rich C1 domain family protein: ChIP-seq (seedling)
- AT4G02010, Protein kinase superfamily protein: ChIP-seq (seedling)
- SEC15B (AT4G02350), exocyst complex component sec15B: ChIP-seq (seedling)
- AT4G02410, Concanavalin A-like lectin protein kinase family protein: ChIP-seq (seedling)
- AT4G02540, Cysteine/Histidine-rich C1 domain family protein: ChIP-seq (seedling)
- AT4G02620, vacuolar ATPase subunit F family protein: ChIP-seq (seedling)
- AT4G02630, Protein kinase superfamily protein: ChIP-seq (seedling)
- AT4G02880, ELKS/Rab6-interacting/CAST family protein: ChIP-seq (seedling)
- RBP-DR1 (AT4G03110), RNA-binding protein-defense related 1: ChIP-seq (seedling)
- AT4G07825, uncharacterized protein: ChIP-seq (seedling)
- ORP1C (AT4G08180), OSBP(oxysterol binding protein)-related protein 1C: ChIP-seq (seedling)
- UMAMIT20 (AT4G08290), nodulin MtN21 /EamA-like transporter family protein: ChIP-seq (seedling)
- FBH2 (AT4G09180), basic helix-loop-helix (bHLH) DNA-binding superfamily protein: ChIP-seq (seedling)
- GASA3 (AT4G09600), GAST1 protein homolog 3: ChIP-seq (seedling)
- AT4G09750, NAD(P)-binding Rossmann-fold superfamily protein: ChIP-seq (seedling)
- AT4G09970, uncharacterized protein: ChIP-seq (seedling)
- AT4G10360, TRAM, LAG1 and CLN8 (TLC) lipid-sensing domain containing protein: ChIP-seq (seedling)
- AT4G10500, 2-oxoglutarate (2OG) and Fe(II)-dependent oxygenase superfamily protein: ChIP-seq (seedling)
- AT4G10910, uncharacterized protein: ChIP-seq (seedling)
- AT4G10955, alpha/beta-Hydrolases superfamily protein: ChIP-seq (seedling)
- UGE5 (AT4G10960), UDP-D-glucose/UDP-D-galactose 4-epimerase 5: ChIP-seq (seedling)
- PGRL1B (AT4G11960), PGR5-like B: ChIP-seq (seedling)
- CYP706A7 (AT4G12330), cytochrome P450, family 706, subfamily A, polypeptide 7: ChIP-seq (seedling)
- AT4G12530, Bifunctional inhibitor/lipid-transfer protein/seed storage 2S albumin superfamily protein: ChIP-seq (seedling)
- AT4G12680, uncharacterized protein: ChIP-seq (seedling)
- AT4G14230, CBS domain protein with a domain protein (DUF21): ChIP-seq (seedling)
- PPD1 (AT4G14713), TIFY domain/Divergent CCT motif family protein: ChIP-seq (seedling)
- AO1 (AT4G14940), amine oxidase 1: ChIP-seq (seedling)
- AT4G15240, glycosyltransferase (DUF604): ChIP-seq (seedling)
- IAGLU (AT4G15550), indole-3-acetate beta-D-glucosyltransferase: ChIP-seq (seedling)
- AT4G15610, Uncharacterized protein family (UPF0497): ChIP-seq (seedling)
- AT4G17245, RING/U-box superfamily protein: ChIP-seq (seedling)
- AT4G17470, alpha/beta-Hydrolases superfamily protein: ChIP-seq (seedling)
- AGD8 (AT4G17890), ARF-GAP domain 8: ChIP-seq (seedling)
- AT4G17940, Tetratricopeptide repeat (TPR)-like superfamily protein: ChIP-seq (seedling)
- PUP10 (AT4G18210), purine permease 10: ChIP-seq (seedling)
- AT4G18670, Leucine-rich repeat (LRR) family protein: ChIP-seq (seedling)
- AT4G18920, histone acetyltransferase (DUF1264): ChIP-seq (seedling)
- AT4G19140, exopolysaccharide production negative regulator: ChIP-seq (seedling)
- AT4G19570, Chaperone DnaJ-domain superfamily protein: ChIP-seq (seedling)
- AT4G20362, ncRNA: ChIP-seq (seedling)
- AT4G20860, FAD-binding Berberine family protein: ChIP-seq (seedling)
- AT4G21020, Late embryogenesis abundant protein (LEA) family protein: ChIP-seq (seedling)
- SPHK2 (AT4G21534), Diacylglycerol kinase family protein: ChIP-seq (seedling)
- MIR169g (AT4G21595), ncRNA: ChIP-seq (seedling)
- AT4G21740, uncharacterized protein: ChIP-seq (seedling)
- BGLU47 (AT4G21760), beta-glucosidase 47: ChIP-seq (seedling)
- MSRB9 (AT4G21850), methionine sulfoxide reductase B9: ChIP-seq (seedling)
- AT4G21902, uncharacterized protein: ChIP-seq (seedling)
- CRK11 (AT4G23190), cysteine-rich RLK (RECEPTOR-like protein kinase) 11: ChIP-seq (seedling)
- EMB1290 (AT4G23250), cysteine-rich receptor-like protein kinase 17: ChIP-seq (seedling)
- AT4G23510, Disease resistance protein (TIR-NBS-LRR class) family: ChIP-seq (seedling)
- AT4G24060, Dof-type zinc finger DNA-binding family protein: ChIP-seq (seedling)
- GH9A3 (AT4G24260), glycosyl hydrolase 9A3: ChIP-seq (seedling)
- AT4G24370, uncharacterized protein: ChIP-seq (seedling)
- AT4G24380, dihydrofolate reductase: ChIP-seq (seedling)
- DIC2 (AT4G24570), dicarboxylate carrier 2: ChIP-seq (seedling)
- AMY1 (AT4G25000), alpha-amylase-like protein: ChIP-seq (seedling)
- QWRF7 (AT4G25190), QWRF motif protein (DUF566): ChIP-seq (seedling)
- XTH14 (AT4G25820), xyloglucan endotransglucosylase/hydrolase 14: ChIP-seq (seedling)
- CBL3 (AT4G26570), calcineurin B-like 3: ChIP-seq (seedling)
- AT4G26810, SWIB/MDM2 domain superfamily protein: ChIP-seq (seedling)
- AT4G26860, Putative pyridoxal phosphate-dependent enzyme, YBL036C type: ChIP-seq (seedling)
- AT4G27654, uncharacterized protein: ChIP-seq (seedling)
- MYB41 (AT4G28110), myb domain protein 41: ChIP-seq (seedling)
- AT4G28140, Integrase-type DNA-binding superfamily protein: ChIP-seq (seedling)
- ABCB24 (AT4G28620), ABC transporter of the mitochondrion 2: ChIP-seq (seedling)
- ckl3 (AT4G28880), casein kinase I-like 3: ChIP-seq (seedling)
- AT4G29000, Tesmin/TSO1-like CXC domain-containing protein: ChIP-seq (seedling)
- AT4G29100, basic helix-loop-helix (bHLH) DNA-binding superfamily protein: ChIP-seq (seedling)
- AT4G29390, Ribosomal protein S30 family protein: ChIP-seq (seedling)
- AT4G29400, oxidoreductase/transition metal ion-binding protein (DUF3531): ChIP-seq (seedling)
- AT4G29520, nucleophosmin: ChIP-seq (seedling)
- AT4G29530, Pyridoxal phosphate phosphatase-related protein: ChIP-seq (seedling)
- AT4G29680, Alkaline-phosphatase-like family protein: ChIP-seq (seedling)
- VIP3 (AT4G29830), Transducin/WD40 repeat-like superfamily protein: ChIP-seq (seedling)
- MTO2 (AT4G29840), Pyridoxal-5'-phosphate-dependent enzyme family protein: ChIP-seq (seedling)
- XTH19 (AT4G30290), xyloglucan endotransglucosylase/hydrolase 19: ChIP-seq (seedling)
- AT4G30470, NAD(P)-binding Rossmann-fold superfamily protein: ChIP-seq (seedling)
- BRS1 (AT4G30610), alpha/beta-Hydrolases superfamily protein: ChIP-seq (seedling)
- AT4G30670, Putative membrane lipoprotein: ChIP-seq (seedling)
- SDG4 (AT4G30860), SET domain group 4: ChIP-seq (seedling)
- AT4G31070, PPR superfamily protein: ChIP-seq (seedling)
- AT4G31330, transmembrane protein, putative (Protein of unknown function, DUF599): ChIP-seq (seedling)
- CYP83B1 (AT4G31500), cytochrome P450, family 83, subfamily B, polypeptide 1: ChIP-seq (seedling)
- AT4G32272, Nucleotide/sugar transporter family protein: ChIP-seq (seedling)
- KT5 (AT4G32500), K+ transporter 5: ChIP-seq (seedling)
- AUR1 (AT4G32830), ataurora1: ChIP-seq (seedling)
- ADR1-L1 (AT4G33300), ADR1-like 1: ChIP-seq (seedling)
- UGT73B1 (AT4G34138), UDP-glucosyl transferase 73B1: ChIP-seq (seedling)
- AT4G34180, Cyclase family protein: ChIP-seq (seedling)
- AT4G34480, O-Glycosyl hydrolases family 17 protein: ChIP-seq (seedling)
- AT4G34840, Phosphorylase superfamily protein: ChIP-seq (seedling)
- AT4G35380, SEC7-like guanine nucleotide exchange family protein: ChIP-seq (seedling)
- AT4G35820, 2-oxoglutarate (2OG) and Fe(II)-dependent oxygenase superfamily protein: ChIP-seq (seedling)
- GATA7 (AT4G36240), GATA transcription factor 7: ChIP-seq (seedling)
- HB40 (AT4G36740), homeobox protein 40: ChIP-seq (seedling)
- APP1 (AT4G36760), aminopeptidase P1: ChIP-seq (seedling)
- SPT (AT4G36930), basic helix-loop-helix (bHLH) DNA-binding superfamily protein: ChIP-seq (seedling)
- PLP4 (AT4G37050), PATATIN-like protein 4: ChIP-seq (seedling)
- AT4G37530, Peroxidase superfamily protein: ChIP-seq (seedling)
- SHM1 (AT4G37930), serine transhydroxymethyltransferase 1: ChIP-seq (seedling)
- AT4G38330, hemolysin-III integral membrane-like protein: ChIP-seq (seedling)
- LAZ1 (AT4G38360), organic solute transporter ostalpha protein (DUF300): ChIP-seq (seedling)
- RHS17 (AT4G38390), root hair specific 17: ChIP-seq (seedling)
- sks9 (AT4G38420), SKU5 similar 9: ChIP-seq (seedling)
- BPC5 (AT4G38910), basic pentacysteine 5: ChIP-seq (seedling)
- VHA-C3 (AT4G38920), vacuolar-type H[+]-ATPase C3: ChIP-seq (seedling)
- AT4G39130, Dehydrin family protein: ChIP-seq (seedling)
- AT4G39235, uncharacterized protein: ChIP-seq (seedling)
- AT4G39795, hypothetical protein (DUF581): ChIP-seq (seedling)
- AT4G40080, ENTH/ANTH/VHS superfamily protein: ChIP-seq (seedling)
- AT5G02050, Mitochondrial glycoprotein family protein: ChIP-seq (seedling)
- PCS1 (AT5G02190), Eukaryotic aspartyl protease family protein: ChIP-seq (seedling)
- SGR9 (AT5G02750), RING/U-box superfamily protein: ChIP-seq (seedling)
- CDL1 (AT5G02800), Protein kinase superfamily protein: ChIP-seq (seedling)
- AT5G03350, Legume lectin family protein: ChIP-seq (seedling)
- AT5G03360, cysteine/histidine-rich C1 domain protein: ChIP-seq (seedling)
- AT5G03495, RNA-binding (RRM/RBD/RNP motifs) family protein: ChIP-seq (seedling)
- AT5G04060, S-adenosyl-L-methionine-dependent methyltransferases superfamily protein: ChIP-seq (seedling)
- AT5G04500, glycosyltransferase family protein 47: ChIP-seq (seedling)
- AT5G04710, Zn-dependent exopeptidases superfamily protein: ChIP-seq (seedling)
- ADR1-L2 (AT5G04720), ADR1-like 2: ChIP-seq (seedling)
- AT5G05220, uncharacterized protein: ChIP-seq (seedling)
- EXPA2 (AT5G05290), expansin A2: ChIP-seq (seedling)
- AT5G05320, FAD/NAD(P)-binding oxidoreductase family protein: ChIP-seq (seedling)
- AT5G05370, Cytochrome b-c1 complex, subunit 8 protein: ChIP-seq (seedling)
- AT5G05830, RING/FYVE/PHD zinc finger superfamily protein: ChIP-seq (seedling)
- AT5G05880, UDP-Glycosyltransferase superfamily protein: ChIP-seq (seedling)
- CYC1BAT (AT5G06150), Cyclin family protein: ChIP-seq (seedling)
- AT5G06280, uncharacterized protein: ChIP-seq (seedling)
- NHL3 (AT5G06320), NDR1/HIN1-like 3: ChIP-seq (seedling)
- NF-YA10 (AT5G06510), nuclear factor Y, subunit A10: ChIP-seq (seedling)
- AT5G06560, myosin-binding protein (Protein of unknown function, DUF593): ChIP-seq (seedling)
- SRF2 (AT5G06820), STRUBBELIG-receptor family 2: ChIP-seq (seedling)
- ST2A (AT5G07010), sulfotransferase 2A: ChIP-seq (seedling)
- AT5G07090, Ribosomal protein S4 (RPS4A) family protein: ChIP-seq (seedling)
- IQD24 (AT5G07240), IQ-domain 24: ChIP-seq (seedling)
- BON2 (AT5G07300), Calcium-dependent phospholipid-binding Copine family protein: ChIP-seq (seedling)
- AT5G07330, NFU1 iron-sulfur cluster protein: ChIP-seq (seedling)
- AT5G07340, Calreticulin family protein: ChIP-seq (seedling)
- PIA1 (AT5G07840), Ankyrin repeat family protein: ChIP-seq (seedling)
- TOM5 (AT5G08040), mitochondrial import receptor subunit TOM5-like protein: ChIP-seq (seedling)
- AT5G08580, Calcium-binding EF hand family protein: ChIP-seq (seedling)
- AT5G09430, alpha/beta-Hydrolases superfamily protein: ChIP-seq (seedling)
- ABCF2 (AT5G09930), ABC transporter family protein: ChIP-seq (seedling)
- AT5G10390, Histone superfamily protein: ChIP-seq (seedling)
- EMP1 (AT5G10840), Endomembrane protein 70 protein family: ChIP-seq (seedling)
- AT5G10980, Histone superfamily protein: ChIP-seq (seedling)
- HY5 (AT5G11260), Basic-leucine zipper (bZIP) transcription factor family protein: ChIP-seq (seedling)
- NOXY2 (AT5G11630), uncharacterized protein: ChIP-seq (seedling)
- KEA6 (AT5G11800), K+ efflux antiporter 6: ChIP-seq (seedling)
- AT5G11810, rhomboid family protein: ChIP-seq (seedling)
- EMB3135 (AT5G11890), harpin-induced protein: ChIP-seq (seedling)
- CYS1 (AT5G12140), cystatin-1: ChIP-seq (seedling)
- AT5G12930, inactive rhomboid protein: ChIP-seq (seedling)
- AT5G12940, Leucine-rich repeat (LRR) family protein: ChIP-seq (seedling)
- CLE40 (AT5G12990), CLAVATA3/ESR-RELATED 40: ChIP-seq (seedling)
- SAG29 (AT5G13170), senescence-associated gene 29: ChIP-seq (seedling)
- AT5G13200, GRAM domain family protein: ChIP-seq (seedling)
- CRN (AT5G13290), Protein kinase superfamily protein: ChIP-seq (seedling)
- AT5G13400, Major facilitator superfamily protein: ChIP-seq (seedling)
- AT5G13440, Ubiquinol-cytochrome C reductase iron-sulfur subunit: ChIP-seq (seedling)
- AAC2 (AT5G13490), ADP/ATP carrier 2: ChIP-seq (seedling)
- AT5G13770, Pentatricopeptide repeat (PPR-like) superfamily protein: ChIP-seq (seedling)
- NACA3 (AT5G13850), nascent polypeptide-associated complex subunit alpha-like protein 3: ChIP-seq (seedling)
- PHB5 (AT5G14300), prohibitin 5: ChIP-seq (seedling)
- BCCP2 (AT5G15530), biotin carboxyl carrier protein 2: ChIP-seq (seedling)
- CO (AT5G15840), B-box type zinc finger protein with CCT domain-containing protein: ChIP-seq (seedling)
- AT5G15845, ncRNA: ChIP-seq (seedling)
- AT5G16090, RAD23 UV excision repair family protein: ChIP-seq (seedling)
- AT5G17380, Thiamine pyrophosphate dependent pyruvate decarboxylase family protein: ChIP-seq (seedling)
- TRP1 (AT5G17990), tryptophan biosynthesis 1: ChIP-seq (seedling)
- AT5G18320, ARM repeat superfamily protein: ChIP-seq (seedling)
- NUFIP (AT5G18440), GATA zinc finger protein: ChIP-seq (seedling)
- AT5G19070, SNARE associated Golgi protein family: ChIP-seq (seedling)
- AT5G19240, Glycoprotein membrane precursor GPI-anchored: ChIP-seq (seedling)
- CDPK19 (AT5G19450), calcium-dependent protein kinase 19: ChIP-seq (seedling)
- NUDT24 (AT5G19470), nudix hydrolase homolog 24: ChIP-seq (seedling)
- AT5G19730, Pectin lyase-like superfamily protein: ChIP-seq (seedling)
- AT5G19875, uncharacterized protein: ChIP-seq (seedling)
- AT5G19930, integral membrane protein (Protein of unknown function DUF92, transmembrane): ChIP-seq (seedling)
- GONST4 (AT5G19980), golgi nucleotide sugar transporter 4: ChIP-seq (seedling)
- RAN-1 (AT5G20010), RAS-related nuclear protein-1: ChIP-seq (seedling)
- AT5G21222, protein kinase family protein: ChIP-seq (seedling)
- AT5G22355, Cysteine/Histidine-rich C1 domain family protein: ChIP-seq (seedling)
- AT5G22460, alpha/beta-Hydrolases superfamily protein: ChIP-seq (seedling)
- AT5G22470, poly ADP-ribose polymerase 3: ChIP-seq (seedling)
- AT5G22540, transmembrane protein, putative (DUF247): ChIP-seq (seedling)
- AT5G22545, uncharacterized protein: ChIP-seq (seedling)
- AT5G22608, uncharacterized protein: ChIP-seq (seedling)
- AT5G22690, Disease resistance protein (TIR-NBS-LRR class) family: ChIP-seq (seedling)
- HMGB6 (AT5G23420), high-mobility group box 6: ChIP-seq (seedling)
- RUP2 (AT5G23730), Transducin/WD40 repeat-like superfamily protein: ChIP-seq (seedling)
- SQP2 (AT5G24140), squalene monooxygenase 2: ChIP-seq (seedling)
- SOS3 (AT5G24270), Calcium-binding EF-hand family protein: ChIP-seq (seedling)
- BGLU31 (AT5G24540), beta glucosidase 31: ChIP-seq (seedling)
- AT5G24600, TRP-like ion channel protein (Protein of unknown function, DUF599): ChIP-seq (seedling)
- AT5G24980, uncharacterized protein: ChIP-seq (seedling)
- CID6 (AT5G25540), CTC-interacting domain 6: ChIP-seq (seedling)
- AT5G25990, core-2/I-branching beta-1,6-N-acetylglucosaminyltransferase family protein: ChIP-seq (seedling)
- AT5G26010, Protein phosphatase 2C family protein: ChIP-seq (seedling)
- MIR156f (AT5G26147), ncRNA: ChIP-seq (seedling)
- MAKR1 (AT5G26230), membrane-associated kinase regulator: ChIP-seq (seedling)
- AT5G26790, uncharacterized protein: ChIP-seq (seedling)
- BZO2H3 (AT5G28770), bZIP transcription factor family protein: ChIP-seq (seedling)
- AT5G33390, glycine-rich protein: ChIP-seq (seedling)
- AT5G35110, uncharacterized protein: ChIP-seq (seedling)
- AT5G35730, EXS (ERD1/XPR1/SYG1) family protein: ChIP-seq (seedling)
- AT5G37070, hypothetical protein (Protein of unknown function, DUF538): ChIP-seq (seedling)
- AT5G37485, ncRNA: ChIP-seq (seedling)
- RBCS2B (AT5G38420), Ribulose bisphosphate carboxylase (small chain) family protein: ChIP-seq (seedling)
- AT5G39580, Peroxidase superfamily protein: ChIP-seq (seedling)
- DAU2 (AT5G39650), transmembrane protein, putative (DUF679): ChIP-seq (seedling)
- AIG2L (AT5G39720), avirulence induced protein 2 like protein: ChIP-seq (seedling)
- HB23 (AT5G39760), homeobox protein 23: ChIP-seq (seedling)
- AT5G40690, histone-lysine N-methyltransferase trithorax-like protein: ChIP-seq (seedling)
- BSK8 (AT5G41260), kinase with tetratricopeptide repeat domain-containing protein: ChIP-seq (seedling)
- AT5G41550, Disease resistance protein (TIR-NBS-LRR class) family: ChIP-seq (seedling)
- AT5G41620, intracellular protein transporter USO1-like protein: ChIP-seq (seedling)
- AT5G42510, Disease resistance-responsive (dirigent-like protein) family protein: ChIP-seq (seedling)
- AT5G42610, calcium uniporter (DUF607): ChIP-seq (seedling)
- AT5G43030, Cysteine/Histidine-rich C1 domain family protein: ChIP-seq (seedling)
- ZF3 (AT5G43170), zinc-finger protein 3: ChIP-seq (seedling)
- AT5G43260, chaperone protein dnaJ-like protein: ChIP-seq (seedling)
- AT5G43403, ncRNA: ChIP-seq (seedling)
- AT5G43570, Serine protease inhibitor, potato inhibitor I-type family protein: ChIP-seq (seedling)
- UPI (AT5G43580), Serine protease inhibitor, potato inhibitor I-type family protein: ChIP-seq (seedling)
- CAD1 (AT5G44070), cinnamyl-alcohol dehydrogenase: ChIP-seq (seedling)
- TUB4 (AT5G44340), tubulin beta chain 4: ChIP-seq (seedling)
- AT5G45660, adenine phosphoribosyltransferase: ChIP-seq (seedling)
- AT5G45690, histone acetyltransferase (DUF1264): ChIP-seq (seedling)
- FLS2 (AT5G46330), flavonol synthase 2: ChIP-seq (seedling)
- CKB1 (AT5G47080), casein kinase II beta chain 1: ChIP-seq (seedling)
- AT5G47530, Auxin-responsive family protein: ChIP-seq (seedling)
- NUDT2 (AT5G47650), nudix hydrolase homolog 2: ChIP-seq (seedling)
- PGLP2 (AT5G47760), 2-phosphoglycolate phosphatase 2: ChIP-seq (seedling)
- GAUT4 (AT5G47780), galacturonosyltransferase 4: ChIP-seq (seedling)
- AT5G50100, Putative thiol-disulfide oxidoreductase DCC: ChIP-seq (seedling)
- AT5G50460, secE/sec61-gamma protein transport protein: ChIP-seq (seedling)
- FUM2 (AT5G50950), FUMARASE 2: ChIP-seq (seedling)
- RHD2 (AT5G51060), NADPH/respiratory burst oxidase protein D: ChIP-seq (seedling)
- AT5G51160, Ankyrin repeat family protein: ChIP-seq (seedling)
- AT5G51620, Uncharacterized protein family (UPF0172): ChIP-seq (seedling)
- AT5G51770, Protein kinase superfamily protein: ChIP-seq (seedling)
- AT5G52495, tRNA-Leu: ChIP-seq (seedling)
- AT5G52660, Homeodomain-like superfamily protein: ChIP-seq (seedling)
- MIR870 (AT5G52797), ncRNA: ChIP-seq (seedling)
- AT5G52800, DNA primase: ChIP-seq (seedling)
- AT5G52820, WD-40 repeat family protein / notchless protein: ChIP-seq (seedling)
- AGP22 (AT5G53250), arabinogalactan protein 22: ChIP-seq (seedling)
- CB5-E (AT5G53560), cytochrome B5 isoform E: ChIP-seq (seedling)
- AT5G53810, O-methyltransferase family protein: ChIP-seq (seedling)
- AT5G53820, Late embryogenesis abundant protein (LEA) family protein: ChIP-seq (seedling)
- AT5G53990, UDP-Glycosyltransferase superfamily protein: ChIP-seq (seedling)
- AT5G54030, Cysteine/Histidine-rich C1 domain family protein: ChIP-seq (seedling)
- U3D (AT5G54075), ncRNA: ChIP-seq (seedling)
- MAMI (AT5G54110), membrane-associated mannitol-induced: ChIP-seq (seedling)
- AT5G55380, MBOAT (membrane bound O-acyl transferase) family protein: ChIP-seq (seedling)
- AT5G56220, P-loop containing nucleoside triphosphate hydrolases superfamily protein: ChIP-seq (seedling)
- Cpn60beta3 (AT5G56500), TCP-1/cpn60 chaperonin family protein: ChIP-seq (seedling)
- AGP14 (AT5G56540), arabinogalactan protein 14: ChIP-seq (seedling)
- AT5G57150, basic helix-loop-helix (bHLH) DNA-binding superfamily protein: ChIP-seq (seedling)
- AT5G57410, Afadin/alpha-actinin-binding protein: ChIP-seq (seedling)
- AT5G58100, uncharacterized protein: ChIP-seq (seedling)
- EXO70B1 (AT5G58430), exocyst subunit exo70 family protein B1: ChIP-seq (seedling)
- SNX2a (AT5G58440), sorting nexin 2A: ChIP-seq (seedling)
- UGT76E2 (AT5G59590), UDP-glucosyl transferase 76E2: ChIP-seq (seedling)
- RIBA3 (AT5G59750), monofunctional riboflavin biosynthesis protein RIBA 3: ChIP-seq (seedling)
- MYB59 (AT5G59780), myb domain protein 59: ChIP-seq (seedling)
- MBD7 (AT5G59800), methyl-CPG-binding domain 7: ChIP-seq (seedling)
- ADF4 (AT5G59890), actin depolymerizing factor 4: ChIP-seq (seedling)
- AT5G60170, RNA binding (RRM/RBD/RNP motifs) family protein: ChIP-seq (seedling)
- AT5G60270, Concanavalin A-like lectin protein kinase family protein: ChIP-seq (seedling)
- AT5G60370, exonuclease V-like protein: ChIP-seq (seedling)
- AT5G61190, putative endonuclease or glycosyl hydrolase with C2H2-type zinc finger domain-containing protein: ChIP-seq (seedling)
- AT5G61220, LYR family of Fe/S cluster biogenesis protein: ChIP-seq (seedling)
- ERF104 (AT5G61600), ethylene response factor 104: ChIP-seq (seedling)
- ERL1 (AT5G62230), ERECTA-like 1: ChIP-seq (seedling)
- TUB2 (AT5G62690), tubulin beta chain 2: ChIP-seq (seedling)
- AT5G62800, Protein with RING/U-box and TRAF-like domain: ChIP-seq (seedling)
- AT5G62865, uncharacterized protein: ChIP-seq (seedling)
- RAC10 (AT5G62880), RAC-like 10: ChIP-seq (seedling)
- AT5G63410, Leucine-rich repeat protein kinase family protein: ChIP-seq (seedling)
- OPT4 (AT5G64410), oligopeptide transporter 4: ChIP-seq (seedling)
- RGF9 (AT5G64770), root meristem growth factor: ChIP-seq (seedling)
- AT5G64980, transcription factor: ChIP-seq (seedling)
- AT5G65220, Ribosomal L29 family protein: ChIP-seq (seedling)
- AT5G65910, BSD domain-containing protein: ChIP-seq (seedling)
- AT5G66070, RING/U-box superfamily protein: ChIP-seq (seedling)
- AT5G66090, cell wall integrity/stress response component: ChIP-seq (seedling)
- ATRAD17 (AT5G66130), RADIATION SENSITIVE 17: ChIP-seq (seedling)
- AT5G66290, uncharacterized protein: ChIP-seq (seedling)
- RAB18 (AT5G66400), Dehydrin family protein: ChIP-seq (seedling)
- AT5G66480, bacteriophage N4 adsorption B protein: ChIP-seq (seedling)
- ALC (AT5G67110), basic helix-loop-helix (bHLH) DNA-binding superfamily protein: ChIP-seq (seedling)
- EPS1 (AT5G67160), HXXXD-type acyl-transferase family protein: ChIP-seq (seedling)
- RLK (AT5G67280), receptor-like kinase: ChIP-seq (seedling)
- AT5G67340, ARM repeat superfamily protein: ChIP-seq (seedling)
- ARLA1D (AT5G67560), ADP-ribosylation factor-like A1D: ChIP-seq (seedling)
